H2BC18 (histone cluster 2, H2bf)
Signalling relations curated in SPIKE. Organism: Homo sapiens.

- Member of: H2B (family)
- Interacts with: YWHAZ [PMID 15161933]